Organism: Pseudomonas aeruginosa PAO1
Source: Abasy Atlas
Method: natural decomposition of the regulatory network into locally independent modules

Genes:
- dhcA: dehydrocarnitine CoA transferase subunit A
- dhcB: dehydrocarnitine CoA transferase subunit B
- dhcR: transcriptional regulator DhcR

Regulatory module: Module M7: positive regulation of catabolic process
Enriched processes: positive regulation of catabolic process (GO:0009896, q = 4.7e-02); carnitine catabolic process (GO:0042413, q = 4.1e-04)
